Organism: Mycoplasmoides pneumoniae (strain ATCC 29342 / M129 / Subtype 1) (Mycoplasma pneumoniae)

Sub-pathway: S-adenosyl-L-methionine from L-methionine
Step 1 of 1: S-adenosylmethionine synthase, gene metK (MPN_060), UniProt P78003, EC 2.5.1.6
  L-methionine + ATP + H2O = S-adenosyl-L-methionine + phosphate + diphosphate [RHEA:21080]
  Cofactors: Mg(2+), K(+)
  Location: Cytoplasm
  Function: Catalyzes the formation of S-adenosylmethionine (AdoMet) from methionine and ATP. The overall synthetic reaction is composed of two sequential steps, AdoMet formation and the subsequent tripolyphosphate hydrolysis which occurs prior to release of AdoMet from the enzyme.
  Evidence for the pathway: by sequence model

Pathway: S-adenosyl-L-methionine biosynthesis (amino-acid biosynthesis) in Mycoplasmoides pneumoniae (strain ATCC 29342 / M129 / Subtype 1) (Mycoplasma pneumoniae).
